Causal activity model. Organism: Homo sapiens.

1. transmembrane signaling receptor activity, enabled by CLEC12A [direct assay: PMID 39143217]
   occurs in: plasma membrane (part of neutrophil) [PMID 34234773]
   part of: negative regulation of neutrophil activation [PMID 34234773]
   directly positively regulates (+) step 2 (SRC protein tyrosine kinase activity) [direct assay: PMID 39143217]

2. protein tyrosine kinase activity, enabled by SRC [direct assay: PMID 34234773]
   input: CLEC12A [PMID 34234773]
   part of: negative regulation of neutrophil activation [PMID 34234773]
   removes input for (-) step 4 (PTPN6 protein tyrosine phosphatase activity) [direct assay: PMID 34234773]; step 3 (PTPN11 protein tyrosine phosphatase activity) [direct assay: PMID 34234773]

3. protein tyrosine phosphatase activity, enabled by PTPN11 [direct assay, mutant phenotype: PMID 15133037, PMID 17562706]
   part of: negative regulation of neutrophil activation [PMID 34234773]
   directly negatively regulates (-) step 5 (SYK protein tyrosine kinase activity) [direct assay, mutant phenotype: PMID 15133037, PMID 17562706]

4. protein tyrosine phosphatase activity, enabled by PTPN6 [mutant phenotype: PMID 17562706]
   part of: negative regulation of neutrophil activation [PMID 34234773]
   directly negatively regulates (-) step 5 (SYK protein tyrosine kinase activity) [mutant phenotype: PMID 17562706]

5. protein tyrosine kinase activity, enabled by SYK [mutant phenotype: PMID 33782605]
   part of: neutrophil activation involved in immune response [GO_REF:0000024]

Gene products: CLEC12A, PTPN11, PTPN6, SRC, SYK

Model: CLEC12A acts as an inhibitor of neutrophil activation (Human).